One subsystem of iSFxv_1172, a genome-scale metabolic model of Shigella flexneri 2002017: 1 reaction and 2 genes.

- 2,4-Dihydroxyhept-2-enedioate → Pyruvate + Succinic semialdehyde in the cytosol. 2,4-dihydroxyhept-2-ene-1,7-dioic acid aldolase (EC 4.1.2.52), encoded by SFxv_4773 and yfaU [SFxv_2569].

Subsystem: Alternate Carbon metabolism